Caption: GLP-1RA activation initiates a cascade of signaling events through Gαs coupling, leading to the activation of adenylyl cyclase (AC) and subsequent production of cAMP. Protein kinase A (PKA) acts as a central mediator of downstream effects, modulating various ion channels. These channels jointly regulate membrane depolarization and calcium (Ca2+) influx. Parallel signaling through Akt activates ERK 1/2, which differentiates cellular responses: nuclear translocation of ERK 1/2 leads to transcriptional activation via mTOR and CREB, while cytoplasmic activation targets specific partners. The PI3K/AKT pathway regulates cell survival and metabolism. Calcium-dependent activation of CaMKII modulates these processes, emphasizing the complexity and versatility of GLP-1R signaling. Activation of PKA increase Memory, BDNF reduce oxidative stress and synapse loss. GSK-3β reduce tau phosphorylation, Akt reduce cytotoxity and apoptosis. PI3K, phosphoinositide 3-kinase; PKA, Protein kinase A; AkT, protein kinase B; ERK, Extracellular Signal-regulated Kinase; mTOR, mammalian target of rapamycin; GSK-3β, glycogen synthase kinase-3β; CREB, cAMP response element-binding protein; BDNF, Brain-derived neurotrophic factor; CaMKII, Ca2+/calmodulin-dependent protein kinase II
Paper: Hormonal modulation, mitochondria and Alzheimer’s prevention: the role of GLP-1 agonists and estrogens. Fernando Lizcano, et al. Front Mol Biosci. 2025;12(NA). PMC12240769, F3
Pathway figure: GLP-1RA activation initiates a cascade of signaling events through GAs coupling, leading to the activation of adenylyl cyclase (AC) and subsequent production of cAMP
